MACULAR DEGENERATION, AGE-RELATED, 14
Organism: Homo sapiens
Source: DisGeNet, disease

Members (2):
1. C2, CFB